Organism: Homo sapiens

Steps in order:

Step 1. Recognition of AAUAAA sequence by CPSF
Poly(A) polymerase has no specificity for any particular RNA sequence, as well as a very low affinity for the RNA. Under physiological conditions, the activity of poly(A) polymerase depends on two auxiliary factors, both of which bind to specific RNA sequences and recruit the poly(A) polymerase by a direct contact. One of these proteins is the heterotetrameric CPSF, which binds the AAUAAA sequence and is also essential for 3' cleavage.
Equation: capped intronless pre-mRNA:CBC complex + Cleavage and polyadenylation specificity factor -> CPSF:capped intronless pre-mRNA:CBC complex
Location: nucleoplasm
Where:
  capped intronless pre-mRNA:CBC complex = complex of NCBP2, NCBP1, Capped intronless pre-mRNA
  Cleavage and polyadenylation specificity factor = complex of WDR33, CPSF3, FIP1L1, CPSF1, SYMPK, CPSF4, CPSF2
  CPSF:capped intronless pre-mRNA:CBC complex = complex of capped intronless pre-mRNA:CBC complex, Cleavage and polyadenylation specificity factor
PMID: 2408761
Follows, from another pathway: Recognition and binding of the mRNA cap by the cap-binding complex
Followed by: step 2

Step 2. Recruitment of CstF to the CPSF Bound Pre-mRNA
Endonucleolytic cleavage separates the pre-mRNA into an upstream fragment destined to become the mature mRNA and a downstream fragment that is rapidly degraded. Polyadenylation and cleavage occur concurrently, with complexes co-assembling, cleavage depends on two signals in the RNA, a highly conserved hexanucleotide, AAUAAA, 10 to 30 nucleotides upstream of the cleavage site, and a poorly conserved GU- or U-rich downstream element. Additional sequences, often upstream of AAUAAA, can enhance the efficiency of the reaction. Cleavage occurs most often after a CA dinucleotide. A single gene can have more than one 3' processing site.
Cleavage is preceded by the assembly of a large processing complex, the composition of which is poorly defined. ATP, but not its hydrolysis, is required for assembly. Cleavage depends on a number of protein factor. CPSF, a heterotetramer, binds specifically to the AAUAAA sequence. The heterotrimer CstF binds the GU- or U-rich downstream element.
Equation: CSTF heterotrimer + CPSF:capped intronless pre-mRNA:CBC complex -> CstF:CPSF:capped intronless pre-mRNA:CBC complex
Location: nucleoplasm
Where:
  CSTF heterotrimer = complex of CSTF3, CSTF2,CSTF2T, CSTF1
  CSTF2,CSTF2T = any of CSTF2, CSTF2T
  CstF:CPSF:capped intronless pre-mRNA:CBC complex = complex of CSTF heterotrimer, CPSF:capped intronless pre-mRNA:CBC complex
PMID: 10371034
Followed by: step 3

Step 3. Binding of Cleavage factors and Poly(A)Polymerase to the CstF:CPSF:Pre-mRNA Complex
CF I, which appears to be composed of two subunits, one of several related larger polypeptides and a common smaller one, also binds RNA, but with unknown specificity. RNA recognition by these proteins is cooperative. Cleavage also requires CF II, composed of at least two subunits, and poly(A) polymerase, the enzyme synthesizing the poly(A) tail in the second step of the reaction.
Equation: PAPOLA + CstF:CPSF:capped intronless pre-mRNA:CBC complex + CF I + PABPN1 + CF II -> intronless pre-mRNA cleavage complex
Location: nucleoplasm
Where:
  CF I = complex of CPSF6-1, NUDT21, CPSF7, CPSF6-2
  CF II = complex of CLP1, PCF11
  intronless pre-mRNA cleavage complex = complex of PAPOLA, CstF:CPSF:capped intronless pre-mRNA:CBC complex, CF I, PABPN1, CF II
PMID: 10371034
Followed by: step 4, step 5

Step 4. Cleavage of Intronless Pre-mRNA at 3'-end
The polypeptide catalyzing the hydrolysis of the phosphodiester bond remains to be identified. Cleavage produces a 3'-OH on the upstream fragment and a 5'-phosphate on the downstream fragment. At some unknown point after cleavage, the downstream fragment, CstF, CF I and CF II are thought to be released, whereas CPSF and poly(A) polymerase remain to carry out polyadenylation.
Equation: intronless pre-mRNA cleavage complex -> upstream mRNA fragment:CPSF:PAP:PABPN1 complex + CF I + downstream intronless mRNA fragment + CF II + CSTF heterotrimer
Location: nucleoplasm
Where:
  upstream mRNA fragment:CPSF:PAP:PABPN1 complex = complex of PAPOLA, PABPN1, upstream intronless mRNA fragment, NCBP2, Cleavage and polyadenylation specificity factor, NCBP1
PMID: 10371034
Followed by: step 5

Step 5. Cleavage and polyadenylation of Intronless Pre-mRNA
The nuclear poly(A) binding protein (PABPN1), which binds the growing poly(A) tails once it has reached a length of about ten nucleotides. Stimulation of poly(A) polymerase by both CPSF and PABPN1 is synergistic and results in processive elongation of the RNA (the polymerase adds AMP residues without dissociating from the RNA). The processive reaction is terminated when the tail has reached a length of about 250 nucleotides.
Equation: intronless pre-mRNA cleavage complex -> PAPOLA + PABPN1 + CF I + Mature intronless derived mRNA complex + CSTF heterotrimer + CF II
Location: nucleoplasm
Where:
  Mature intronless derived mRNA complex = complex of Cleavage and polyadenylation specificity factor, Cap Binding Complex (CBC), Mature intronless transcript derived mRNA
  Cap Binding Complex (CBC) = complex of NCBP2, NCBP1
PMID: 10371034
Leads on, in another pathway, to: Docking of the Mature intronless derived transcript derived mRNA, TAP and Aly/Ref at the NPC

Genes (20): CLP1, CPSF1, CPSF2, CPSF3, CPSF4, CPSF6, CPSF7, CSTF1, CSTF2, CSTF2T, CSTF3, FIP1L1, NCBP1, NCBP2, NUDT21, PABPN1, PAPOLA, PCF11, SYMPK, WDR33

Pathway: Processing of Intronless Pre-mRNAs
Reactome R-HSA-77595

Parent pathway: Processing of Capped Intronless Pre-mRNA

The 3' ends of eukaryotic mRNAs are generated by posttranscriptional processing of an extended primary transcript. For almost all RNAs, 3' processing consists of two steps: The mRNA is first cleaved at a particular phosphodiester bond downstream of the coding sequence. The upstream fragment then receives a poly(A) tail of approximately 250 adenylate residues whereas the downstream fragment is degraded. The two partial reactions are coupled so that reaction intermediates are usually undetectable. While 3' processing can be studied as an isolated event in vitro, it appears to be connected to transcription, splicing and transcription termination in vivo.
PMID: 11909521